Enrichment analysis of differentially expressed mRNAs
Characterization of lncRNA–miRNA–mRNA Network to Reveal Potential Functional ceRNAs in Bovine Skeletal Muscle. Binglin Yue, et al. Front Genet. 2019;10:91. PMC6391848, FIGURE 4

Enrichment analysis of differentially expressed mRNAs. (A) Advanced bubble chart of GO-BP. Y-axis label represents terms name, and X-axis label typifies rich factor which is defined as the percentage of target genes per term. Size and color of the bubble are measured as count and –log10qvalue to represent the amount of differentially expressed mRNAs enriched in these terms and the enrichment significance, respectively, as well as three shapes of SampleGroup represent three functional clusters. (B) KEGG interaction network. Terms are represented as nodes based on the kappa score level (= 0.4), and node size indicates the term enrichment significant. Edges represent shared genes, the wider the edge, the larger the overlap is. The colors indicating different functional groups are shown at the right top. (C) Bos taurus Wnt signaling pathway map (). Upregulated genes in our network are marked in red.

Automatic matches of the figure's words to Homo sapiens gene names (unchecked): SFRP2, RB1, PROC
